EC 3.1.1.117: (4-O-methyl)-D-glucuronate--lignin esterase

Reaction catalysed:
- a 4-O-methyl-alpha-D-glucuronosyl ester derivative + H2O = 4-O-methyl-alpha-D-glucuronate derivative + an alcohol + H(+)
Other names: 4-O-methyl-glucuronoyl methylesterase; glucuronoyl esterase; glucuronoyl-lignin ester hydrolase
Comments:
- The enzyme occurs in microorganisms and catalyzes the cleavage of the ester bonds between glucuronoyl or 4-O-methyl-glucuronoyl groups attached to xylan and aliphatic or aromatic alcohols in lignin polymers.
Class: Hydrolases (EC 3.-.-.-) > Acting on ester bonds (EC 3.1.-.-) > Carboxylic ester hydrolases (EC 3.1.1.-)
Rhea reactions: a 4-O-methyl-alpha-D-glucuronosyl ester derivative + H2O = 4-O-methyl-alpha-D-glucuronate derivative + an alcohol + H(+) (RHEA:67452)
Pathways recorded on its proteins:
- Glycan degradation; xylan degradation (1)

Swiss-Prot proteins (12 in 11 organisms):
- Cerrena unicolor (Canker rot fungus) (Daedalea unicolor): A0A0A7EQR3
- Neurospora crassa (strain ATCC 24698 / 74-OR23-1A / CBS 708.71 / DSM 1257 / FGSC 987): Cip2 (Q7S1X0)
- Phanerochaete carnosa (strain HHB-10118-sp) (White-rot fungus) (Peniophora carnosa): PHACADRAFT_247750 (K5XDZ6)
- Phanerochaete chrysosporium (strain RP-78 / ATCC MYA-4764 / FGSC 9002) (White-rot fungus) (Sporotrichum pruinosum): e_gw1.18.61.1 (P0CT87), e_gw1.11.1537.1 (P0CT88)
- Podospora anserina (strain S / ATCC MYA-4624 / DSM 980 / FGSC 10383) (Pleurage anserina): ge1 (B2ABS0)
- Ruminococcus flavefaciens: cesA (Q9RLB8)
- Schizophyllum commune (strain H4-8 / FGSC 9210) (Split gill fungus): SCHCODRAFT_238770 (D8QLP9)
- Sodiomyces alcalophilus (Acremonium alcalophilum): A0A1D8EJG8
- Thermothelomyces thermophilus (strain ATCC 42464 / BCRC 31852 / DSM 1799) (Sporotrichum thermophile): ge2 (G2QJR6)
- Trichoderma reesei (strain QM6a) (Filamentous fungus) (Hypocrea jecorina): cip2 (G0RV93)
- Wolfiporia cocos (strain MD-104) (Brown rot fungus): WOLCODRAFT_23632 (P0CU53)
